Organism: Pseudomonas aeruginosa PAO1
Location: Cytoplasmic
General function: cellular protein metabolic process
Specific function: GTP binding, GTPase activity, translation elongation factor activity

Protein: elongation factor G (fusA2, PA2071)